6-Methylthiohexanaldoxime (cpd17436) in ModelSEED biochemistry

formula C7H15NOS, charge 0; SMILES CSCCCCC/C=N/O; InChIKey OKKDZUZMZMLOGY-SOFGYWHQSA-N

Synonyms: (1E)-6-(methylsulfanyl)hexanal oxime; (1E)-6-(methylsulfanyl)hexanaldoxime; (1E)-6-(methylthio)hexanaldoxime; (1E)-6-methylsulfanylhexanaldoxime; (1E)-6-methylthiohexanal oxime; (E)-6-(methylsulfanyl)hexanal oxime; (E)-6-(methylthio)hexanal oxime; (E)-6-(methylsulfanyl)hexanaldoxime

KEGG C17246; MetaCyc CPDQT-343; ChEBI 134681

Formed in:
- 2 NADPH + 2 O2 + 2 H+ + Trihomomethionine => 3 H2O + 2 NADP + CO2 + 6-Methylthiohexanaldoxime (rxn14285, EC 1.14.13.-)
- NADPH + H+ + 6-methylthiohexanonitrile oxide => H2O + NADP + 6-Methylthiohexanaldoxime (rxn21800)
- H+ + N, N-dihydroxytrihomomethionine => H2O + CO2 + 6-Methylthiohexanaldoxime (rxn23324, EC 1.14.13.-)
- 2 O2 + Trihomomethionine + 2 Reduced flavin <=> 3 H2O + CO2 + 2 H+ + 2 Flavin + 6-Methylthiohexanaldoxime (rxn43769)
- 2 O2 + Trihomomethionine + 2 reduced [NADPH--hemoprotein reductase] <=> 3 H2O + CO2 + 2 H+ + 6-Methylthiohexanaldoxime + 2 oxidized [NADPH--hemoprotein reductase] (rxn50091)
Consumed in:
- NADPH + O2 + H+ + L-Cysteine + 6-Methylthiohexanaldoxime => 2 H2O + NADP + S-6-methylthiohexylhydroximoyl-L-cysteine (rxn27037)
- O2 + 6-Methylthiohexanaldoxime + Reduced flavin <=> H2O + H+ + Flavin + 6-methylthiohexanonitrile oxide (rxn43369)
- O2 + GSH + 6-Methylthiohexanaldoxime + Reduced flavin <=> 2 H2O + H+ + Flavin + 6-methylthiohexylhydroximoyl-glutathione (rxn45608)